Pathway figure: Role of astrocytes in post-traumatic synapse loss and repair
Paper: The synapse in traumatic brain injury. Aimun A B Jamjoom, et al. Brain. 2021 Jan;144(1):18-31. PMC7880663, F3
Text mining of the figure suggests these Homo sapiens genes: EPHB1, STAT3, MMP3

Caption: Role of astrocytes in post-traumatic synapse loss and repair. The upregulation of astrocytic ephrin B1 and STAT3 phosphorylation following TBI have been found to coincide with a decrease in VGlut1 (a) (). The tonic release of astrocytic d-serine has been associated with synapse damage after TBI (b) (). Astrocytic calcineurin/NFAT signalling pathway induces synaptic strength loss in CA1 and a reduction in synaptic protein loss (PSD95 and GluR1) (c) (). MMP3 has been implicated in maladaptive synaptic recovery after TBI (e) (). Hevin has been shown to promote post-traumatic synaptogenesis which was amplified by the blockade of the calcineurin/NFAT pathway (d) (). Thrombospondin 1 (which is regulated by STAT3) has been found to promote synapse recovery after motor neuron injury (f) ().
